Class: protein

Ligands:
1. NEO-811 (binding; human; Molecular glue degrader)

Target: aryl hydrocarbon receptor nuclear translocator
Family: Basic helix-loop-helix (BHLH) TFs
Genes: human ARNT; mouse Arnt; rat Arnt